Metabolomics Analysis and Biochemical Profiling of Arsenic-Induced Metabolic Impairment and Disease Susceptibility
Metabolomics Analysis and Biochemical Profiling of Arsenic-Induced Metabolic Impairment and Disease Susceptibility. Syed Muhammad Shoaib, et al. Biomolecules. 2023 Sep;13(9):1424. PMC10526798, F20

Arsenic induced disruption of metabolic pathway, along with mechanism of MF and possible ameliorating actions of resveratrol. (a) Metabolic pathway, (b) synthesis of glutathione, (c) biomethylation of arsenic, (d) alteration in methionine cycle, (e) breakdown of phospholipids, (f) mechanism of action of metformin and (g) resveratrol proposed actions for decrease in hepatic glucose production.
